zealexin biosynthesis

Organisms with evidence: Zea mays, Zea mays
Source: PlantCyc 17.0

Identifier: PWY-6888
Pathway class: Terpenoid Phytoalexin Biosynthesis; Sesquiterpenoid Biosynthesis
Expected taxonomic range: Viridiplantae
References: PMID 21690302, 12127586, 18524777, 15075399

Summary:
General Background Zealexins are a class of nonvolatile sesquiterpenoid defense compounds found in maize. They are produced in response to a wide variety of biotic threats, including Fusarium graminearum and other fungi as well as Ostrinia nubilalis. Jasmonic acid and ethylene can also work synergistically to promote zealexin production. Zealexins can also be detected in the scutella of 23 diverse maize inbred lines suggesting that these compounds are broadly or universally expressed among all maize varieties [PMID 21690302]. Importantly, at physiologically relevant concentrations, zealexin A1 and zealexin A3 exhibit anti-fungal activity against a number of species, with zealexin A1 acting against a larger number of tested species. Zealexin A2 does not show evidence of anti-fungal activity against the tested species, while the anti-fungal properties of zealexin B1 remain to be investigated [PMID 21690302]. About This Pathway Although many of the compounds in this pathway have been identified experimentally, notably zealexin A1, A2, A3, and B1 [PMID 21690302] the overall pathway scheme is proposed largely based on the sequence of enzymatic activities observed in other terpenoid biosynthetic routes, such as juvenile hormone III biosynthesis I [PMID 12127586]. Several lines of evidence suggest that zealexin production depends on the activity of TERPENE SYNTHASE6 (TPS6) and TPS11 (not shown, Genbank: EU716166, UniProt Q1EG72) [PMID 18524777], including the increased level of TPS6 and TPS11 transcripts that accumulate prior to zealexin accumulation [PMID 21690302]. TPS4 (from B73; Genbank: AY518310, UniProt Q6JD73) and TPS5 (from Delprim; Genbank:AY518313, UniProt Q6JD70 also catalyze the production of β-bisabolene [PMID 15075399] and may feed into the zealexin biosynthetic pathway. It is notable that TPS4 transcript levels rise in juvenile sheath tissue in response to herbivory [PMID 15075399]. The next set of three reactions are likely catalyzed by a cytochrome p450 enzyme and the predicted NADPH cofactor and oxygen input have been included on that basis. This series of alcohol to aldehyde to carboxylic acid transformations depicted to lead to the production of zealexin A1 have been observed for several other p450 enzymes that act in plant secondary metabolism, such as those that participate in costunolide biosynthesis. A hydroxylase would be required for the production of zealixins A2 and A3, whereas a desaturase could catalyze the production of zealexin B1 from A1. Identification of all of these enzymes will lead to a better understanding of this overall pathway and its role in maize defense against fungi, herbivory, and other biotic threats.

Steps:
1. (2E,6E)-farnesyl pyrophosphate => (S)-β-bisabolene + pyrophosphate (EC 4.2.3.55; RXN-8429)
   enzyme: santalene synthase [Santalum austrocaledonicum], encoded by SSy; evidence: PMID 21454632. Note: A cDNA clone was isolated from Santalum austrocaledonicum xylem EST library. The cDNA was recombinantly expressed in E.coli and the expressed protein was biochemically characterized. The gene named SauSSy encoded a terpene synthase which is orthologous to santalene synthase of Santalum album. The enzyme converts (2E,6E)-farnesyl diphosphate to (+)-α-santalene, (-)-β-santalene, (-)-exo-α-bergamotene and (S)-β-bisabolene.
   enzyme: (-)-β-bisabolene synthase [Abies grandis], encoded by f-δsel1 (AG4); evidence: PMID 9442047. Note: δ-Selinene synthase is primarily involved in the biosynthesis of sesquiterpenes in Abies grandis (Grand Fir) but has been shown to produce a range of monoterpenes when incubated in the presence of geranyl diphosphate. Sesquiterpenes detected (in decreasing amounts): (+)-δ-selinene (25.3%), (E,E)-germacrene B (17.4%), guaia-6,9-diene (9.7%), germacrene A (6.7%), (+)-δ-amorphene (6.4%), germacrene C (3.4%), (-)-α-amorphene (2.7%), α-selinene (1.7%), (-)-β-caryophyllene (1.5%), (+)-δ-cadinene (1.4%), (Z,E)-germacrene B (1.3% tentative assignment), seli-3,7(11)-diene (1.2%), (-)-germacrene D (0.8%), α-humulene (0.7%), (S)-β-bisabolene (0.7%), sibirene (0.7%), α-guaiene (0.2%), (+)-α-cadinene (0.2%), α-ylangene (0.1%) and α-copaene (0.1%). Several additional unknown sesquiterpenes were detected in minor amounts (less than 1%). Monoterpenes detected (in decreasing amounts): (4S)-limonene (41.2%), (Z)-β-ocimene (22.4%), β-myrcene (15.1%), terpinolene (9.3%), (E)-β-ocimene (6.0%), α-terpinene (3.6%), γ-terpinene (2.4%) and several others detected in minor amounts (less than 1%).
   enzyme: (S)-beta-macrocarpene synthase, encoded by Zm00001eb412960, Zm00001eb412980
   enzyme: (S)-beta-bisabolene synthase, encoded by Zm00001eb412970, Zm00001eb412990
   enzyme: (S)-beta-bisabolene synthase [Zea mays], gene not recorded (protein Zm00001d024211_P001)
   enzyme: (-)-β-bisabolene synthase [Abies grandis], encoded by f-γhum (AG5); evidence: PMID 9442047. Note: γ-Humulene synthase is primarily involved in the biosynthesis of sesquiterpenes in Abies grandis (Grand Fir) but has been shown to produce a range of monoterpenes when incubated in the presence of geranyl diphosphate. Sesquiterpenes detected (in decreasing amounts): γ-humulene (28.6%), sibirene (15.1%), longifolene (11.8%), β-himachalene (7.2%), γ-himachalene (5.8%), α-himachalene (4.8%), (S)-β-bisabolene (3.9%), α-longipinene (3.4%), (+)-sativene (3.1%), α-ylangene (2.7%), β-gurjunene (2.0%), (E) γ-bisabolene (1.9%), β-longipinene (1.5%), (E)-β-farnesene (1.3%). A large number of sesquiterpenes produced in small amounts were also detected: α-cubebene (0.9%), (+)-δ-amorphene (0.5%), (-)-α-amorphene (0.5%), β-ylangene (0.3%), longicyclene (0.2%), α-cubebene (0.1%), (-)-β-cubebene (0.1%), α-copaene (0.1%), (Z,E)-germacrene B (0.1%), and cyclosativene (<0.1%). Twenty-six additional sesquiterpenes in amounts below 1% were detected. Monoterpenes detected (in decreasing amounts): (4S)-limonene (65%), terpinolene (21%), β-myrcene (9%), (E)-β-ocimene (5%) and several other detected in minor amounts (less than 1%).
   enzyme: santalene synthase [Santalum album], encoded by SSy; evidence: PMID 21454632. Note: A cDNA clone was isolated from Santalum album xylem EST library. The cDNA encodes for a terpene synthase (TPS).It encoded a 569 amino acid protein with 56% identity to a previously isolated TPS. The recombinant protein was characterized for biochemical properties. The enzyme was incubated with 10 mM Mg2, it converted (2E,6E)-farnesyl diphosphate into (+)-α-santalene, (-)-β-santalene, (-)-exo-α-bergamotene and (S)-β-bisabolene, as well as traces of α- and β-farnesene. SaSSy is uniquely able to accommodate both transoid and cisoid isomers of FPP.
   enzyme: (-)-β-bisabolene synthase [Arabidopsis thaliana], encoded by AT5G44630; located in cytosol; evidence: PMID 15918888. Note: The terpene synthase coded by AT5G44630 in Arabidopsis thaliana produces a large number of volatile sesquiterpenes from farnesyl diphosphate. The variety of products can be accounted for by rearrangements in unstable intermediates. The major products are (+)-α-barbatene and (+)-thujopsene, while 11 other identified compounds and a number of unidentified compounds are also produced.
   enzyme: β-bisabolene synthase [Arabidopsis thaliana], encoded by AT5G44630; located in cytosol; evidence: PMID 15918888. Note: The terpene synthase coded by AT5G44630 in Arabidopsis thaliana produces a large number of volatile sesquiterpenes from farnesyl diphosphate. The variety of products can be accounted for by rearrangements in unstable intermediates. The major products are (+)-α-barbatene and (+)-thujopsene, while 11 other identified compounds and a number of unidentified compounds are also produced.
   enzyme: (S)-β-macrocarpene synthase [Zea mays], encoded by TPS6; evidence: PMID 18524777. Note: Two genes, TPS6 and TPS 11, were isolated from Zea mays. These genes encode very similar sesquiterpene synthases that produce (S)-β-bisabolene, a common monocyclic sesquiterpene, and (S)-β-macrocarpene, an uncommon bicyclic olefin. Both genes were cloned and expressed in Escherichia coli, and the recombinant proteins were partially purified. The partially-purified enzymes were incubated with the potential substrates GPP, FPP, and GGPP. In the presence of FPP, the major product was (S)-β-macrocarpene. In the presence of GPP, the main products were β-myrcene and (3S)-linalool, but these products were produced at a lower velocity. The formation of (S)-β-macrocarpene proceeds via a neutral β-bisabolene intermediate and requires reprotonation by a proton that may ultimately be abstracted from water. This reprotonation is dependent on the pH and the presence of a Mg2+ cofactor. A highly conserved tyrosine residue in the active center of the enzymes is important for the protonation process.
   enzyme: (-)-β-bisabolene synthase [Zea mays], encoded by TPS10; evidence: PMID 16418295. Note: A gene with sequence similarities with terpene synthases from other species was isolated from a maize ESTs library. The gene was introduced into Arabidopsis thaliana (which does not normally release volatile terpenes at the rosette stage) for analysis of mixture of sesquiterpenes produced by the gene product. The enzyme encoded by the maize TPS10 was thereby shown to produce (in decreasing quantities): (E)-β-farnesene, (-)-endo-α-bergamotene, β-sesquiphellandrene, (S)-β-bisabolene, α-zingiberene and sesquisabinene. The gene was also heterologously expressed in Escherichia coli, where it was shown to produce the same mixture of sesquiterpenes.
2. (S)-β-bisabolene => (S)-β-macrocarpene (EC 5.5.1.17; RXN-11903)
   enzyme: (S)-beta-macrocarpene synthase, encoded by Zm00001eb412960, Zm00001eb412970, Zm00001eb412980, Zm00001eb412990
   enzyme: (S)-beta-macrocarpene synthase [Zea mays], gene not recorded (protein Zm00001d024211_P001)
   enzyme: (S)-β-macrocarpene synthase [Zea mays], encoded by TPS6; evidence: PMID 18524777. Note: Two genes, TPS6 and TPS 11, were isolated from Zea mays. These genes encode very similar sesquiterpene synthases that produce (S)-β-bisabolene, a common monocyclic sesquiterpene, and (S)-β-macrocarpene, an uncommon bicyclic olefin. Both genes were cloned and expressed in Escherichia coli, and the recombinant proteins were partially purified. The partially-purified enzymes were incubated with the potential substrates GPP, FPP, and GGPP. In the presence of FPP, the major product was (S)-β-macrocarpene. In the presence of GPP, the main products were β-myrcene and (3S)-linalool, but these products were produced at a lower velocity. The formation of (S)-β-macrocarpene proceeds via a neutral β-bisabolene intermediate and requires reprotonation by a proton that may ultimately be abstracted from water. This reprotonation is dependent on the pH and the presence of a Mg2+ cofactor. A highly conserved tyrosine residue in the active center of the enzymes is important for the protonation process.
   enzyme: (S)-beta-macrocarpene synthase [Setaria italica], encoded by Seita.6G048500
3. (S)-β-macrocarpene + a reduced [NADPH-hemoprotein reductase] + dioxygen => [(4S)-4-(5,5-dimethylcyclohex-1-en-1-yl)-cyclohex-1-en-1-yl] methanol + an oxidized [NADPH-hemoprotein reductase] + H2O (RXN-12656)
   no enzyme is linked to this step in the database
4. [(4S)-4-(5,5-dimethylcyclohex-1-en-1-yl)-cyclohex-1-en-1-yl] methanol + dioxygen + a reduced [NADPH-hemoprotein reductase] => (4S)-4-(5,5-dimethylcyclohex-1-en-1-yl)cyclohex-1-ene-1-carbaldehyde + H2O + an oxidized [NADPH-hemoprotein reductase] (RXN-12657)
   no enzyme is linked to this step in the database
5. (4S)-4-(5,5-dimethylcyclohex-1-en-1-yl)cyclohex-1-ene-1-carbaldehyde + a reduced [NADPH-hemoprotein reductase] + dioxygen => zealexin A1 + an oxidized [NADPH-hemoprotein reductase] + H2O + H+ (RXN-12605)
   no enzyme is linked to this step in the database
6. zealexin A1 => zealexin A3 (RXN-12607)
   enzyme: enzyme, encoded by Zm00001eb058070
7. zealexin A3 + an oxidized electron carrier => zealexin A4 + a reduced two electron carrier (RXN-19948)
   no enzyme is linked to this step in the database
8. zealexin A3 => zealexin C3 (RXN-19640)
   no enzyme is linked to this step in the database
   follows step 6
9. zealexin A1 + an oxidized electron carrier => zealexin B1 + a reduced two electron carrier (RXN-12608)
   enzyme: enzyme, encoded by Zm00001eb058060, Zm00001eb058050
   follows step 5
10. zealexin A1 => zealexin A2 (RXN-12606)
   enzyme: enzyme, encoded by Zm00001eb058060, Zm00001eb058050
   follows step 5

Genes (14): SSy, f-δsel1, Zm00001eb412960, Zm00001eb412970, f-γhum, AT5G44630, TPS6, TPS10, Zm00001eb412980, Zm00001eb412990, Seita.6G048500, Zm00001eb058070, Zm00001eb058060, Zm00001eb058050
